MNXR165101: reaction in the MetaNetX namespace

Reaction: L-leucine + 2 a reduced flavin + 2 O2 = CO2 + 2 an oxidized flavin + 3-Methylbutyraldehyde oxime + 3 H2O
Not balanced or not checked.
Compounds:
- L-leucine (MNXM1106761; chebi:57427), C6H13NO2, charge 0, SMILES CC(C)C[C@H]([NH3+])C(=O)[O-]
- a reduced flavin (MNXM728238; chebi:62787), C12H11N4O2*, charge 0, SMILES [*]N1C2=CC(C)=C(C)C=C2NC2=C1NC(=O)NC2=O
- O2 (MNXM735438; chebi:15379), O2, charge 0, SMILES O=O
- CO2 (MNXM13; chebi:16526), CO2, charge 0, SMILES O=C=O
- an oxidized flavin (MNXM729100; chebi:60531), C12H8N4O2*, charge -1, SMILES [*]N1C2=CC(C)=C(C)C=C2N=C2C(=O)[N-]C(=O)N=C21
- 3-Methylbutyraldehyde oxime (MNXM8119; chebi:80990), C5H11NO, charge 0, SMILES CC(C)C/C=N/O
- H2O (WATER; mnx:WATER), H2O, charge 0, SMILES [H]O[H]
EC numbers: 1.14.14.M43

The same reaction in each source database:
- MetaCyc RXN-20853: L-leucine + 2 a reduced [NADPH-hemoprotein reductase] + 2 dioxygen => (E)-3-methylbutanal oxime + 2 an oxidized [NADPH-hemoprotein reductase] + CO2 + 3 H2O
